Pathway: lipoprotein biosynthesis (diacylglyceryl transfer)
Organism: Streptococcus thermophilus (strain CNRZ 1066)

Class: Protein modification

Member: Phosphatidylglycerol--prolipoprotein diacylglyceryl transferase, gene lgt (str0667), UniProt Q5M0J6, EC 2.5.1.145
  L-cysteinyl-[prolipoprotein] + a 1,2-diacyl-sn-glycero-3-phospho-(1'-sn-glycerol) = an S-1,2-diacyl-sn-glyceryl-L-cysteinyl-[prolipoprotein] + sn-glycerol 1-phosphate + H(+) [RHEA:56712]
  Location: Cell membrane; Multi-pass membrane protein
  Evidence for the pathway: by sequence model
